erythro-(2R,3S)-sphingosine
Rattus norvegicus, Comparative Toxicogenomics Database, MeSH C481931

Effects on cell and tissue processes:
- [Genistein affects amine metabolic process] which results in decreased abundance of erythro-(2R,3S)-sphingosine, in Plasma (PMID 39954026)
